Signaling pathways in obesity: mechanisms and therapeutic interventions
Signaling pathways in obesity: mechanisms and therapeutic interventions. Xue Wen, et al. Signal Transduct Target Ther. 2022;7:298. PMC9420733, F5

GLP-1 signaling pathway in obesity pathogenesis. The anti-obesity effect of GLP-1 can be mediated by either peripheral or central signals. In the periphery, the activation of GLP-R by gut-derived GLP-1 enhances the glucose-stimulated insulin secretion, through PKA-dependent or Epac2 pathway. By enhanced PKA activity, GLP-1 alleviates insulin resistance and leads to weight loss in obese diabetic mice by reducing ER stress and improving β-cell function. It also improves insulin sensitivity in peripheral tissue by suppressing AMPK-related pathway and elevating glyoxalase. By interacting with multiple signaling pathways including PI3K, MAPK, and Wnt4-β-catenin pathways, GLP-1 promotes pre-adipocyte differentiation by up-regulating PPARγ and FABP4, but suppresses lipogenesis in mature adipocytes by decreasing fatty acid synthase expression. GLP-1 also enhances lipolysis in WAT by increasing the expression and activity of Sirt1, through yet unknown mechanisms. Additionally, GLP-1 participates in the regulation of thermogenesis by inhibiting BMP4-related signaling pathway and thus induces the expression of thermogenic genes like UCP1. Gut-derived GLP-1 also interacts with GLP-R expressed in vagus, through which the information is transmitted upward to the CNS, which in turns suppresses vagal activity and gastric emptying, so as to increase satiety and reduce food intake. Besides, peripheral GLP-1 plays a role in the regulation of insulin sensitivity and BAT-related thermogenesis in a CNS-dependent manner. the latter is partially mediated by suppressing AMPK signaling pathway. Central GLP-1 produced by neurons in the caudal medulla is transmitted into the hypothalamus and functions to reduce food intake by activating POMC neurons while suppressing AgRP/NPY neurons in this area

Text mining of the figure suggests these Homo sapiens genes: FASN, FABP4, BMP4, UCP1, POMC, NPY, AGRP
